Chaperone-mediated folding of viral glycoproteins in the ER
A Roadmap for the Molecular Farming of Viral Glycoprotein Vaccines: Engineering Glycosylation and Glycosylation-Directed Folding. Emmanuel Margolin, et al. Front Plant Sci. 2020;11:609207. PMC7744475, F3

Chaperone-mediated folding of viral glycoproteins in the ER. Following translation, the nascent protein enters into the ER through the translocon pore (SEC61) and is glycosylated by the membrane-bound oligosaccaryltransferase complex. Processing of the glycan by α-glucosidase I (GI), to remove the outermost glucose residue, enables recognition by Malectin. The removal of a second glucose yields a monoglucosylated structure that is the substrate for the lectin binding chaperones: calnexin (CNX) and calreticulin (CRT). These chaperones recruit other folding partners, such as the oxidoreductase ERp57, to support glycoprotein folding. Once the glycoprotein is appropriately folded the final glucose is removed by GII to release the protein from the CNX/CRT folding cycle. The glycoprotein can then traffic into the Golgi apparatus for further modifications, including proteolytic cleavage and glycan maturation. In contrast, aberrantly-folded glycoproteins are reglucosylated by UDP:glucose glycoprotein glycosyltransferase (UGGT) causing their retention in the CNX/CRT folding pathway for another round of chaperone-mediated folding. Terminally misfolded proteins are eventually targeted for Endoplasmic reticulum-associated degradation (ERAD) to prevent misfolded proteins progressing through the secretory pathway. A single glycan is depicted for simplicity.
